nphp4 (ZFIN:ZDB-GENE-060503-715)
GO-CAM causal activity model. Organism: Danio rerio.

Annotated activities:
- nphp4 acts causally upstream of or within determination of liver left/right asymmetry [mutant phenotype: PMID 22550138]
- nphp4 acts causally upstream of or within determination of digestive tract left/right asymmetry [mutant phenotype: PMID 22550138]
- nphp4 acts causally upstream of or within regulation of canonical Wnt signaling pathway [genetic interaction: PMID 22654112]
- nphp4 acts causally upstream of or within determination of heart left/right asymmetry [mutant phenotype: PMID 22550138]
- nphp4 acts causally upstream of or within Kupffer's vesicle development [mutant phenotype: PMID 21596840]
- nphp4 acts causally upstream of or within negative regulation of canonical Wnt signaling pathway [mutant phenotype: PMID 21498478]
- nphp4 acts causally upstream of or within positive regulation of Wnt signaling pathway, planar cell polarity pathway [direct assay: PMID 21498478]
- nphp4 acts causally upstream of or within determination of pancreatic left/right asymmetry [mutant phenotype: PMID 22550138]
- nphp4 acts causally upstream of or within axis elongation [genetic interaction: PMID 21498478]
- nphp4 acts causally upstream of or within pronephros morphogenesis [genetic interaction: PMID 21498478]
- nphp4 acts causally upstream of or within determination of left/right asymmetry in lateral mesoderm [mutant phenotype: PMID 22550138]
- nphp4 acts causally upstream of or within pronephros development [genetic interaction: PMID 21596840]
- nphp4 acts causally upstream of or within cloaca development [genetic interaction: PMID 21498478]
- nphp4 acts causally upstream of or within convergent extension involved in axis elongation [mutant phenotype: PMID 21498478]